Lipoprotein biosynthesis (signal peptide cleavage) in Borrelia hermsii (strain HS1 / DAH)

Class: Protein modification

Member: Lipoprotein signal peptidase, gene lspA (BH0469), UniProt B2S0H3, EC 3.4.23.36
  Release of signal peptides from bacterial membrane prolipoproteins. Hydrolyzes -Xaa-Yaa-Zaa-|-(S,diacylglyceryl)Cys-, in which Xaa is hydrophobic (preferably Leu), and Yaa (Ala or Ser) and Zaa (Gly or Ala) have small, neutral side chains.
  Location: Cell inner membrane; Multi-pass membrane protein
  Evidence for the pathway: by sequence model
